One subsystem of iYS1720, a genome-scale metabolic model of Salmonella pan-reactome: 232 reactions and 23 genes (part 1 of 2).

1. Glycerophosphodiester phosphodiesterase (Glycerophosphocholine), EC 3.1.4.46, 3.1.4.2
   Sn-Glycero-3-phosphocholine + H2O → Choline + Glycerol 3-phosphate + H+  (cytosol)
   Genes: UgpQ [STM3553]

2. Phosphatidylglycerol synthase (n-C12:0), EC 2.7.8.5
   CDP-1,2-didodecanoylglycerol + Glycerol 3-phosphate → CMP + H+ + Phosphatidylglycerophosphate (didodecanoyl, n-C12:0)  (cytosol)
   Genes: PgsA [STM1945]

3. Phosphatidylglycerol phosphate phosphatase (n-C14:0), EC 3.1.3.27
   H2O + Phosphatidylglycerophosphate (didodecanoyl, n-C12:0) → Phosphatidylglycerol (didodecanoyl, n-C12:0) + Phosphate  (cytosol)
   Genes: PgpA [STM0420] or PgpB [STM1710]

4. Lysophospholipase L2 (acyltransferase, 2-acyl-glycerophosphoethanolamine, n-C12:0)
   2-Acyl-sn-glycero-3-phosphoethanolamine (n-C12:0) + Phosphatidylglycerol (didodecanoyl, n-C12:0) → Acyl phosphatidylglycerol (n-C12:0) + Sn-Glycero-3-phosphoethanolamine  (cytosol)
   Genes: PldB [STM3961]

5. Glycerophosphodiester phosphodiesterase (Glycerophosphoethanolamine), EC 3.1.4.46, 3.1.4.2
   Sn-Glycero-3-phosphoethanolamine + H2O → Ethanolamine + Glycerol 3-phosphate + H+  (cytosol)
   Genes: UgpQ [STM3553]

6. Phosphatidylglycerol synthase (n-C14:0)
   CDP-1,2-ditetradecanoylglycerol + Glycerol 3-phosphate → CMP + H+ + Phosphatidylglycerophosphate (ditetradecanoyl, n-C14:0)  (cytosol)
   Genes: PgsA [STM1945]

7. Phosphatidylglycerol phosphate phosphatase (n-C14:0)
   H2O + Phosphatidylglycerophosphate (ditetradecanoyl, n-C14:0) → Phosphatidylglycerol (ditetradecanoyl, n-C14:0) + Phosphate  (cytosol)
   Genes: PgpA [STM0420] or PgpB [STM1710]

8. Lysophospholipase L2 (acyltransferase, 2-acyl-glycerophosphoethanolamine, n-C14:0)
   2-Acyl-sn-glycero-3-phosphoethanolamine (n-C14:0) + Phosphatidylglycerol (ditetradecanoyl, n-C14:0) → Acyl phosphatidylglycerol (n-C14:0) + Sn-Glycero-3-phosphoethanolamine  (cytosol)
   Genes: PldB [STM3961]

9. Lysophospholipase L2 (acyltransferase, 2-acyl-glycerophosphoglycerol, n-C14:0)
   2-Acyl-sn-glycero-3-phosphoglycerol (n-C14:0) + Phosphatidylglycerol (ditetradecanoyl, n-C14:0) → Acyl phosphatidylglycerol (n-C14:0) + Glycerophosphoglycerol  (cytosol)
   Genes: PldB [STM3961]

10. Glycerophosphodiester phosphodiesterase (Glycerophosphoglycerol), EC 3.1.4.46
   Glycerophosphoglycerol + H2O → Glycerol 3-phosphate + Glycerol + H+  (cytosol)
   Genes: UgpQ [STM3553]

11. Phosphatidylglycerol synthase (n-C14:1)
   CDP-1,2-ditetradec-7-enoylglycerol + Glycerol 3-phosphate → CMP + H+ + Phosphatidylglycerophosphate (ditetradec-7-enoyl, n-C14:1)  (cytosol)
   Genes: PgsA [STM1945]

12. Phosphatidylglycerol phosphate phosphatase (n-C14:1)
   H2O + Phosphatidylglycerophosphate (ditetradec-7-enoyl, n-C14:1) → Phosphatidylglycerol (ditetradec-7-enoyl, n-C14:1) + Phosphate  (cytosol)
   Genes: PgpA [STM0420] or PgpB [STM1710]

13. Lysophospholipase L2 (acyltransferase, 2-acyl-glycerophosphoethanolamine, n-C14:1)
   2-Acyl-sn-glycero-3-phosphoethanolamine (n-C14:1) + Phosphatidylglycerol (ditetradec-7-enoyl, n-C14:1) → Acyl phosphatidylglycerol (n-C14:1) + Sn-Glycero-3-phosphoethanolamine  (cytosol)
   Genes: PldB [STM3961]

14. Lysophospholipase L2 (acyltransferase, 2-acyl-glycerophosphoglycerol, n-C14:1)
   2-Acyl-sn-glycero-3-phosphoglycerol (n-C14:1) + Phosphatidylglycerol (ditetradec-7-enoyl, n-C14:1) → Acyl phosphatidylglycerol (n-C14:1) + Glycerophosphoglycerol  (cytosol)
   Genes: PldB [STM3961]

15. Phosphatidylglycerol synthase (n-C16:0), EC 2.7.8.5
   CDP-1,2-dihexadecanoylglycerol + Glycerol 3-phosphate → CMP + H+ + Phosphatidylglycerophosphate (dihexadecanoyl, n-C16:0)  (cytosol)
   Genes: PgsA [STM1945]

16. Phosphatidylglycerol phosphate phosphatase (n-C16:0), EC 3.1.3.27
   H2O + Phosphatidylglycerophosphate (dihexadecanoyl, n-C16:0) → Phosphatidylglycerol (dihexadecanoyl, n-C16:0) + Phosphate  (cytosol)
   Genes: PgpA [STM0420] or PgpB [STM1710]

17. Lysophospholipase L2 (acyltransferase, 2-acyl-glycerophosphoethanolamine, n-C16:0)
   2-Acyl-sn-glycero-3-phosphoethanolamine (n-C16:0) + Phosphatidylglycerol (dihexadecanoyl, n-C16:0) → Acyl phosphatidylglycerol (n-C16:0) + Sn-Glycero-3-phosphoethanolamine  (cytosol)
   Genes: PldB [STM3961]

18. Lysophospholipase L2 (acyltransferase, 2-acyl-glycerophosphoglycerol, n-C16:0)
   2-Acyl-sn-glycero-3-phosphoglycerol (n-C16:0) + Phosphatidylglycerol (dihexadecanoyl, n-C16:0) → Acyl phosphatidylglycerol (n-C16:0) + Glycerophosphoglycerol  (cytosol)
   Genes: PldB [STM3961]

19. Phosphatidylglycerol synthase (n-C16:1), EC 2.7.8.5
   CDP-1,2-dihexadec-9-enoylglycerol + Glycerol 3-phosphate → CMP + H+ + Phosphatidylglycerophosphate (dihexadec-9-enoyl, n-C16:1)  (cytosol)
   Genes: PgsA [STM1945]

20. Phosphatidylglycerol phosphate phosphatase (n-C16:1), EC 3.1.3.27
   H2O + Phosphatidylglycerophosphate (dihexadec-9-enoyl, n-C16:1) → Phosphatidylglycerol (dihexadec-9-enoyl, n-C16:1) + Phosphate  (cytosol)
   Genes: PgpA [STM0420] or PgpB [STM1710]

21. Cyclopropane fatty acid synthase (Phosphatidylglycerol, n-C16:0), EC 2.1.1.79
   2 S-Adenosyl-L-methionine + Phosphatidylglycerol (dihexadec-9-enoyl, n-C16:1) → 2 S-Adenosyl-L-homocysteine + Cyclopropane phosphatidylglycerol (dihexadec-9,10-cyclo-anoyl, n-C16:0 cyclo) + 2 H+  (cytosol)
   Genes: Cfa [STM1427]

22. Lysophospholipase L2 (acyltransferase, 2-acyl-glycerophosphoethanolamine, n-C16:1)
   2-Acyl-sn-glycero-3-phosphoethanolamine (n-C16:1) + Phosphatidylglycerol (dihexadec-9-enoyl, n-C16:1) → Acyl phosphatidylglycerol (n-C16:1) + Sn-Glycero-3-phosphoethanolamine  (cytosol)
   Genes: PldB [STM3961]

23. Lysophospholipase L2 (acyltransferase, 2-acyl-glycerophosphoglycerol, n-C16:1)
   2-Acyl-sn-glycero-3-phosphoglycerol (n-C16:1) + Phosphatidylglycerol (dihexadec-9-enoyl, n-C16:1) → Acyl phosphatidylglycerol (n-C16:1) + Glycerophosphoglycerol  (cytosol)
   Genes: PldB [STM3961]

24. Phosphatidylglycerol synthase (n-C18:0), EC 2.7.8.5
   CDP-1,2-dioctadecanoylglycerol + Glycerol 3-phosphate → CMP + H+ + Phosphatidylglycerophosphate (dioctadecanoyl, n-C18:0)  (cytosol)
   Genes: PgsA [STM1945]

25. Phosphatidylglycerol phosphate phosphatase (n-C18:0), EC 3.1.3.27
   H2O + Phosphatidylglycerophosphate (dioctadecanoyl, n-C18:0) → Phosphatidylglycerol (dioctadecanoyl, n-C18:0) + Phosphate  (cytosol)
   Genes: PgpA [STM0420] or PgpB [STM1710]

26. Lysophospholipase L2 (acyltransferase, 2-acyl-glycerophosphoethanolamine, n-C18:0)
   2-Acyl-sn-glycero-3-phosphoethanolamine (n-C18:0) + Phosphatidylglycerol (dioctadecanoyl, n-C18:0) → Acyl phosphatidylglycerol (n-C18:0) + Sn-Glycero-3-phosphoethanolamine  (cytosol)
   Genes: PldB [STM3961]

27. Lysophospholipase L2 (acyltransferase, 2-acyl-glycerophosphoglycerol, n-C18:0)
   2-Acyl-sn-glycero-3-phosphoglycerol (n-C18:0) + Phosphatidylglycerol (dioctadecanoyl, n-C18:0) → Acyl phosphatidylglycerol (n-C18:0) + Glycerophosphoglycerol  (cytosol)
   Genes: PldB [STM3961]

28. Phosphatidylglycerol synthase (n-C18:1), EC 2.7.8.5
   CDP-1,2-dioctadec-11-enoylglycerol + Glycerol 3-phosphate → CMP + H+ + Phosphatidylglycerophosphate (dioctadec-11-enoyl, n-C18:1)  (cytosol)
   Genes: PgsA [STM1945]

29. Phosphatidylglycerol phosphate phosphatase (n-C18:1), EC 3.1.3.27
   H2O + Phosphatidylglycerophosphate (dioctadec-11-enoyl, n-C18:1) → Phosphatidylglycerol (dioctadec-11-enoyl, n-C18:1) + Phosphate  (cytosol)
   Genes: PgpB [STM1710] or PgpA [STM0420]

30. Cyclopropane fatty acid synthase (Phosphatidylglycerol, n-C18:0), EC 2.1.1.79
   2 S-Adenosyl-L-methionine + Phosphatidylglycerol (dioctadec-11-enoyl, n-C18:1) → 2 S-Adenosyl-L-homocysteine + Cyclopropane phosphatidylglycerol (dioctadec-11,12-cyclo-anoyl, n-C18:0 cyclo) + 2 H+  (cytosol)
   Genes: Cfa [STM1427]

31. Lysophospholipase L2 (acyltransferase, 2-acyl-glycerophosphoethanolamine, n-C18:1)
   2-Acyl-sn-glycero-3-phosphoethanolamine (n-C18:1) + Phosphatidylglycerol (dioctadec-11-enoyl, n-C18:1) → Acyl phosphatidylglycerol (n-C18:1) + Sn-Glycero-3-phosphoethanolamine  (cytosol)
   Genes: PldB [STM3961]

32. Lysophospholipase L2 (acyltransferase, 2-acyl-glycerophosphoglycerol, n-C18:1)
   2-Acyl-sn-glycero-3-phosphoglycerol (n-C18:1) + Phosphatidylglycerol (dioctadec-11-enoyl, n-C18:1) → Acyl phosphatidylglycerol (n-C18:1) + Glycerophosphoglycerol  (cytosol)
   Genes: PldB [STM3961]

33. Glycerol-3-phosphate acyltransferase (C12:0), EC 2.3.1.15
   Dodecanoyl-ACP (n-C12:0ACP) + Glycerol 3-phosphate → 1-dodecanoyl-sn-glycerol 3-phosphate + Acyl carrier protein  (cytosol)
   Genes: PlsB [STM4235]

34. 1-tetradecanoyl-sn-glycerol 3-phosphate O-acyltransferase (n-C12:0), EC 2.3.1.51
   1-dodecanoyl-sn-glycerol 3-phosphate + Dodecanoyl-ACP (n-C12:0ACP) → Acyl carrier protein + 1,2-didodecanoyl-sn-glycerol 3-phosphate  (cytosol)
   Genes: PlsC [STM3173]

35. Phosphatidate phosphatase (n-C12:0)
   H2O + 1,2-didodecanoyl-sn-glycerol 3-phosphate → 1,2-Diacyl-sn-glycerol (didodecanoyl, n-C12:0) + Phosphate  (cytosol)
   Genes: PgpB [STM1710] (can also be spontaneous)

36. Diacylglycerol kinase (n-C12:0)
   1,2-Diacyl-sn-glycerol (didodecanoyl, n-C12:0) + ATP → ADP + H+ + 1,2-didodecanoyl-sn-glycerol 3-phosphate  (cytosol)
   Genes: DgkA [STM4236]

37. CDP-diacylglycerol synthetase (n-C12:0), EC 2.7.7.41
   CTP + H+ + 1,2-didodecanoyl-sn-glycerol 3-phosphate → CDP-1,2-didodecanoylglycerol + Diphosphate  (cytosol)
   Genes: CdsA [STM0222]

38. CDP-Diacylglycerol pyrophostatase (n-C12:0), EC 3.6.1.26
   CDP-1,2-didodecanoylglycerol + H2O → CMP + 2 H+ + 1,2-didodecanoyl-sn-glycerol 3-phosphate  (cytosol)
   Genes: UshB [STM4064]

39. Phosphatidylserine syntase (n-C12:0), EC 2.7.8.8
   CDP-1,2-didodecanoylglycerol + L-Serine → CMP + H+ + Phosphatidylserine (didodecanoyl, n-C12:0)  (cytosol)
   Genes: PssA [STM2652]

40. Phosphatidylserine decarboxylase (n-C12:0), EC 4.1.1.65
   H+ + Phosphatidylserine (didodecanoyl, n-C12:0) → CO2 + Phosphatidylethanolamine (didodecanoyl, n-C12:0)  (cytosol)
   Genes: Psd [STM4348]

41. Glycerol-3-phosphate acyltransferase (C14:0), EC 2.3.1.15
   Glycerol 3-phosphate + Myristoyl-ACP (n-C14:0ACP) → 1-tetradecanoyl-sn-glycerol 3-phosphate + Acyl carrier protein  (cytosol)
   Genes: PlsB [STM4235]

42. 1-tetradecanoyl-sn-glycerol 3-phosphate O-acyltransferase (n-C14:0), EC 2.3.1.51
   1-tetradecanoyl-sn-glycerol 3-phosphate + Myristoyl-ACP (n-C14:0ACP) → Acyl carrier protein + 1,2-ditetradecanoyl-sn-glycerol 3-phosphate  (cytosol)
   Genes: PlsC [STM3173]

43. Phosphatidate phosphatase (n-C14:0)
   H2O + 1,2-ditetradecanoyl-sn-glycerol 3-phosphate → 1,2-Diacyl-sn-glycerol (ditetradecanoyl, n-C14:0) + Phosphate  (cytosol)
   Genes: PgpB [STM1710] (can also be spontaneous)

44. Diacylglycerol kinase (n-C14:0)
   1,2-Diacyl-sn-glycerol (ditetradecanoyl, n-C14:0) + ATP → ADP + H+ + 1,2-ditetradecanoyl-sn-glycerol 3-phosphate  (cytosol)
   Genes: DgkA [STM4236]

45. CDP-diacylglycerol synthetase (n-C14:0), EC 2.7.7.41
   CTP + H+ + 1,2-ditetradecanoyl-sn-glycerol 3-phosphate → CDP-1,2-ditetradecanoylglycerol + Diphosphate  (cytosol)
   Genes: CdsA [STM0222]

46. CDP-Diacylglycerol pyrophostatase (n-C14:0), EC 3.6.1.26
   CDP-1,2-ditetradecanoylglycerol + H2O → CMP + 2 H+ + 1,2-ditetradecanoyl-sn-glycerol 3-phosphate  (cytosol)
   Genes: UshB [STM4064]

47. Phosphatidylserine syntase (n-C14:0)
   CDP-1,2-ditetradecanoylglycerol + L-Serine → CMP + H+ + Phosphatidylserine (ditetradecanoyl, n-C14:0)  (cytosol)
   Genes: PssA [STM2652]

48. Phosphatidylserine decarboxylase (n-C14:0)
   H+ + Phosphatidylserine (ditetradecanoyl, n-C14:0) → CO2 + Phosphatidylethanolamine (ditetradecanoyl, n-C14:0)  (cytosol)
   Genes: Psd [STM4348]

49. Membrane phosphatidylserine composition based on http://www.biomedcentral.com/1752-0509/3/38
   14 Phosphatidylserine (ditetradecanoyl, n-C14:0) [cytosol] + 76 Phosphatidylserine (dihexadecanoyl, n-C16:0) [cytosol] + 4 Phosphatidylserine (dihexadec-9-enoyl, n-C16:1) [cytosol] + 2 Phosphatidylserine (dioctadecanoyl, n-C18:0) [cytosol] + 3 Phosphatidylserine (dioctadec-11-enoyl, n-C18:1) [cytosol] ⇌ 2 Membrane phosphatidylserine mixture [periplasm]

50. Glycerol-3-phosphate acyltransferase (C14:1), EC 2.3.1.15
   Glycerol 3-phosphate + Cis-tetradec-7-enoyl-[acyl-carrier protein] (n-C14:1) → 1-tetradec-7-enoyl-sn-glycerol 3-phosphate + Acyl carrier protein  (cytosol)
   Genes: PlsB [STM4235]

51. 1-tetradec-7-enoyl-sn-glycerol 3-phosphate O-acyltransferase (n-C14:1), EC 2.3.1.51
   1-tetradec-7-enoyl-sn-glycerol 3-phosphate + Cis-tetradec-7-enoyl-[acyl-carrier protein] (n-C14:1) → Acyl carrier protein + 1,2-ditetradec-7-enoyl-sn-glycerol 3-phosphate  (cytosol)
   Genes: PlsC [STM3173]

52. Phosphatidate phosphatase (n-C14:1)
   H2O + 1,2-ditetradec-7-enoyl-sn-glycerol 3-phosphate → 1,2-Diacyl-sn-glycerol (ditetradec-7-enoyl, n-C14:1) + Phosphate  (cytosol)
   Genes: PgpB [STM1710] (can also be spontaneous)

53. Diacylglycerol kinase (n-C14:1)
   1,2-Diacyl-sn-glycerol (ditetradec-7-enoyl, n-C14:1) + ATP → ADP + H+ + 1,2-ditetradec-7-enoyl-sn-glycerol 3-phosphate  (cytosol)
   Genes: DgkA [STM4236]

54. CDP-diacylglycerol synthetase (n-C14:1), EC 2.7.7.41
   CTP + H+ + 1,2-ditetradec-7-enoyl-sn-glycerol 3-phosphate → CDP-1,2-ditetradec-7-enoylglycerol + Diphosphate  (cytosol)
   Genes: CdsA [STM0222]

55. CDP-Diacylglycerol pyrophostatase (n-C14:1), EC 3.6.1.26
   CDP-1,2-ditetradec-7-enoylglycerol + H2O → CMP + 2 H+ + 1,2-ditetradec-7-enoyl-sn-glycerol 3-phosphate  (cytosol)
   Genes: UshB [STM4064]

56. Phosphatidylserine syntase (n-C14:1)
   CDP-1,2-ditetradec-7-enoylglycerol + L-Serine → CMP + H+ + Phosphatidylserine (ditetradec-7-enoyl, n-C14:1)  (cytosol)
   Genes: PssA [STM2652]

57. Phosphatidylserine decarboxylase (n-C14:1)
   H+ + Phosphatidylserine (ditetradec-7-enoyl, n-C14:1) → CO2 + Phosphatidylethanolamine (ditetradec-7-enoyl, n-C14:1)  (cytosol)
   Genes: Psd [STM4348]

58. Glycerol-3-phosphate acyltransferase (C16:0), EC 2.3.1.15
   Glycerol 3-phosphate + Palmitoyl-ACP (n-C16:0ACP) → 1-hexadecanoyl-sn-glycerol 3-phosphate + Acyl carrier protein  (cytosol)
   Genes: PlsB [STM4235]

59. 1-hexadecanoyl-sn-glycerol 3-phosphate O-acyltransferase (n-C16:0), EC 2.3.1.51
   1-hexadecanoyl-sn-glycerol 3-phosphate + Palmitoyl-ACP (n-C16:0ACP) → Acyl carrier protein + 1,2-dihexadecanoyl-sn-glycerol 3-phosphate  (cytosol)
   Genes: PlsC [STM3173]

60. Phosphatidate phosphatase (n-C16:0), EC 3.1.3.4
   H2O + 1,2-dihexadecanoyl-sn-glycerol 3-phosphate → 1,2-Diacyl-sn-glycerol (dihexadecanoyl, n-C16:0) + Phosphate  (cytosol)
   Genes: PgpB [STM1710] (can also be spontaneous)

61. Diacylglycerol kinase (n-C16:0), EC 2.7.1.107
   1,2-Diacyl-sn-glycerol (dihexadecanoyl, n-C16:0) + ATP → ADP + H+ + 1,2-dihexadecanoyl-sn-glycerol 3-phosphate  (cytosol)
   Genes: DgkA [STM4236]

62. CDP-diacylglycerol synthetase (n-C16:0), EC 2.7.7.41
   CTP + H+ + 1,2-dihexadecanoyl-sn-glycerol 3-phosphate → CDP-1,2-dihexadecanoylglycerol + Diphosphate  (cytosol)
   Genes: CdsA [STM0222]

63. CDP-Diacylglycerol pyrophostatase (n-C16:0), EC 3.6.1.26
   CDP-1,2-dihexadecanoylglycerol + H2O → CMP + 2 H+ + 1,2-dihexadecanoyl-sn-glycerol 3-phosphate  (cytosol)
   Genes: UshB [STM4064]

64. Phosphatidylserine syntase (n-C16:0), EC 2.7.8.8
   CDP-1,2-dihexadecanoylglycerol + L-Serine → CMP + H+ + Phosphatidylserine (dihexadecanoyl, n-C16:0)  (cytosol)
   Genes: PssA [STM2652]

65. Phosphatidylserine decarboxylase (n-C16:0), EC 4.1.1.65
   H+ + Phosphatidylserine (dihexadecanoyl, n-C16:0) → CO2 + Phosphatidylethanolamine (dihexadecanoyl, n-C16:0)  (cytosol)
   Genes: Psd [STM4348]

66. Glycerol-3-phosphate acyltransferase (C16:1), EC 2.3.1.15
   Glycerol 3-phosphate + Cis-hexadec-9-enoyl-[acyl-carrier protein] (n-C16:1) → 1-hexadec-9-enoyl-sn-glycerol 3-phosphate + Acyl carrier protein  (cytosol)
   Genes: PlsB [STM4235]

67. 1-hexadec-7-enoyl-sn-glycerol 3-phosphate O-acyltransferase (n-C16:1), EC 2.3.1.51
   1-hexadec-9-enoyl-sn-glycerol 3-phosphate + Cis-hexadec-9-enoyl-[acyl-carrier protein] (n-C16:1) → Acyl carrier protein + 1,2-dihexadec-9-enoyl-sn-glycerol 3-phosphate  (cytosol)
   Genes: PlsC [STM3173]

68. Phosphatidate phosphatase (n-C16:1)
   H2O + 1,2-dihexadec-9-enoyl-sn-glycerol 3-phosphate → 1,2-Diacyl-sn-glycerol (dihexadec-9-enoyl, n-C16:1) + Phosphate  (cytosol)
   Genes: PgpB [STM1710] (can also be spontaneous)

69. Diacylglycerol kinase (n-C16:1)
   1,2-Diacyl-sn-glycerol (dihexadec-9-enoyl, n-C16:1) + ATP → ADP + H+ + 1,2-dihexadec-9-enoyl-sn-glycerol 3-phosphate  (cytosol)
   Genes: DgkA [STM4236]

70. CDP-diacylglycerol synthetase (n-C16:1), EC 2.7.7.41
   CTP + H+ + 1,2-dihexadec-9-enoyl-sn-glycerol 3-phosphate → CDP-1,2-dihexadec-9-enoylglycerol + Diphosphate  (cytosol)
   Genes: CdsA [STM0222]

71. CDP-Diacylglycerol pyrophostatase (n-C16:1), EC 3.6.1.26
   CDP-1,2-dihexadec-9-enoylglycerol + H2O → CMP + 2 H+ + 1,2-dihexadec-9-enoyl-sn-glycerol 3-phosphate  (cytosol)
   Genes: UshB [STM4064]

72. Phosphatidylserine syntase (n-C16:1), EC 2.7.8.8
   CDP-1,2-dihexadec-9-enoylglycerol + L-Serine → CMP + H+ + Phosphatidylserine (dihexadec-9-enoyl, n-C16:1)  (cytosol)
   Genes: PssA [STM2652]

73. Phosphatidylserine decarboxylase (n-C16:1), EC 4.1.1.65
   H+ + Phosphatidylserine (dihexadec-9-enoyl, n-C16:1) → CO2 + Phosphatidylethanolamine (dihexadec-9enoyl, n-C16:1)  (cytosol)
   Genes: Psd [STM4348]

74. Cyclopropane fatty acid synthase (Phosphatidylethanolamine, n-C16:0), EC 2.1.1.79
   2 S-Adenosyl-L-methionine + Phosphatidylethanolamine (dihexadec-9enoyl, n-C16:1) → 2 S-Adenosyl-L-homocysteine + Cyclopropane phosphatidylethanolamine (dihexadec-9,10-cyclo-anoyl, n-C16:0 cyclo) + 2 H+  (cytosol)
   Genes: Cfa [STM1427]

75. Glycerol-3-phosphate acyltransferase (C18:0), EC 2.3.1.15
   Glycerol 3-phosphate + Octadecanoyl-ACP (n-C18:0ACP) → 1-octadecanoyl-sn-glycerol 3-phosphate + Acyl carrier protein  (cytosol)
   Genes: PlsB [STM4235]

76. 1-octadecanoyl-sn-glycerol 3-phosphate O-acyltransferase (n-C18:0), EC 2.3.1.51
   1-octadecanoyl-sn-glycerol 3-phosphate + Octadecanoyl-ACP (n-C18:0ACP) → Acyl carrier protein + 1,2-dioctadecanoyl-sn-glycerol 3-phosphate  (cytosol)
   Genes: PlsC [STM3173]

77. Phosphatidate phosphatase (n-C18:0)
   H2O + 1,2-dioctadecanoyl-sn-glycerol 3-phosphate → 1,2-Diacyl-sn-glycerol (dioctadecanoyl, n-C18:0) + Phosphate  (cytosol)
   Genes: PgpB [STM1710] (can also be spontaneous)

78. Diacylglycerol kinase (n-C18:0)
   1,2-Diacyl-sn-glycerol (dioctadecanoyl, n-C18:0) + ATP → ADP + H+ + 1,2-dioctadecanoyl-sn-glycerol 3-phosphate  (cytosol)
   Genes: DgkA [STM4236]

79. CDP-diacylglycerol synthetase (n-C18:0), EC 2.7.7.41
   CTP + H+ + 1,2-dioctadecanoyl-sn-glycerol 3-phosphate → CDP-1,2-dioctadecanoylglycerol + Diphosphate  (cytosol)
   Genes: CdsA [STM0222]

80. CDP-Diacylglycerol pyrophostatase (n-C18:0), EC 3.6.1.26
   CDP-1,2-dioctadecanoylglycerol + H2O → CMP + 2 H+ + 1,2-dioctadecanoyl-sn-glycerol 3-phosphate  (cytosol)
   Genes: UshB [STM4064]

81. Phosphatidylserine syntase (n-C18:0), EC 2.7.8.8
   CDP-1,2-dioctadecanoylglycerol + L-Serine → CMP + H+ + Phosphatidylserine (dioctadecanoyl, n-C18:0)  (cytosol)
   Genes: PssA [STM2652]

82. Phosphatidylserine decarboxylase (n-C18:0), EC 4.1.1.65
   H+ + Phosphatidylserine (dioctadecanoyl, n-C18:0) → CO2 + Phosphatidylethanolamine (dioctadecanoyl, n-C18:0)  (cytosol)
   Genes: Psd [STM4348]

83. Glycerol-3-phosphate acyltransferase (C18:1), EC 2.3.1.15
   Glycerol 3-phosphate + Cis-octadec-11-enoyl-[acyl-carrier protein] (n-C18:1) → 1-octadec-11-enoyl-sn-glycerol 3-phosphate + Acyl carrier protein  (cytosol)
   Genes: PlsB [STM4235]

84. 1-octadec-7-enoyl-sn-glycerol 3-phosphate O-acyltransferase (n-C18:1), EC 2.3.1.51
   1-octadec-11-enoyl-sn-glycerol 3-phosphate + Cis-octadec-11-enoyl-[acyl-carrier protein] (n-C18:1) → Acyl carrier protein + 1,2-dioctadec-11-enoyl-sn-glycerol 3-phosphate  (cytosol)
   Genes: PlsC [STM3173]

85. Phosphatidate phosphatase (n-C18:1)
   H2O + 1,2-dioctadec-11-enoyl-sn-glycerol 3-phosphate → 1,2-Diacyl-sn-glycerol (dioctadec-11-enoyl, n-C18:1) + Phosphate  (cytosol)
   Genes: PgpB [STM1710] (can also be spontaneous)

86. Diacylglycerol kinase (n-C18:1)
   1,2-Diacyl-sn-glycerol (dioctadec-11-enoyl, n-C18:1) + ATP → ADP + H+ + 1,2-dioctadec-11-enoyl-sn-glycerol 3-phosphate  (cytosol)
   Genes: DgkA [STM4236]

87. CDP-diacylglycerol synthetase (n-C18:1), EC 2.7.7.41
   CTP + H+ + 1,2-dioctadec-11-enoyl-sn-glycerol 3-phosphate → CDP-1,2-dioctadec-11-enoylglycerol + Diphosphate  (cytosol)
   Genes: CdsA [STM0222]

88. CDP-Diacylglycerol pyrophostatase (n-C18:1), EC 3.6.1.26
   CDP-1,2-dioctadec-11-enoylglycerol + H2O → CMP + 2 H+ + 1,2-dioctadec-11-enoyl-sn-glycerol 3-phosphate  (cytosol)
   Genes: UshB [STM4064]

89. Phosphatidylserine syntase (n-C18:1), EC 2.7.8.8
   CDP-1,2-dioctadec-11-enoylglycerol + L-Serine → CMP + H+ + Phosphatidylserine (dioctadec-11-enoyl, n-C18:1)  (cytosol)
   Genes: PssA [STM2652]

90. Phosphatidylserine decarboxylase (n-C18:1), EC 4.1.1.65
   H+ + Phosphatidylserine (dioctadec-11-enoyl, n-C18:1) → CO2 + Phosphatidylethanolamine (dioctadec-11-enoyl, n-C18:1)  (cytosol)
   Genes: Psd [STM4348]

91. Cyclopropane fatty acid synthase (Phosphatidylethanolamine, n-C18:0), EC 2.1.1.79
   2 S-Adenosyl-L-methionine + Phosphatidylethanolamine (dioctadec-11-enoyl, n-C18:1) → 2 S-Adenosyl-L-homocysteine + Cyclopropane phosphatidylethanolamine (dioctadec-11,12-cyclo-anoyl, n-C18:0 cyclo) + 2 H+  (cytosol)
   Genes: Cfa [STM1427]

92. Lysophospholipase L2 (acyltransferase, 2-acyl-glycerophosphoglycerol, n-C12:0)
   2-Acyl-sn-glycero-3-phosphoglycerol (n-C12:0) + Phosphatidylglycerol (didodecanoyl, n-C12:0) → Acyl phosphatidylglycerol (n-C12:0) + Glycerophosphoglycerol  (cytosol)
   Genes: PldB [STM3961]

93. Glycerophosphodiester phosphodiesterase (Glycerophosphocholine), EC 3.1.4.46, 3.1.4.2
   Sn-Glycero-3-phosphocholine + H2O → Choline + Glycerol 3-phosphate + H+  (periplasm)
   Genes: GlpQ [STM2282]

94. Glycerophosphodiester phosphodiesterase (Glycerophosphoserine), EC 3.1.4.46
   Glycerophosphoserine + H2O → Glycerol 3-phosphate + H+ + L-Serine  (cytosol)
   Genes: UgpQ [STM3553]

95. Glycerophosphodiester phosphodiesterase (Glycerophosphoserine), EC 3.1.4.46
   Glycerophosphoserine + H2O → Glycerol 3-phosphate + H+ + L-Serine  (periplasm)
   Genes: GlpQ [STM2282]

96. Glycerophosphodiester phosphodiesterase (Glycerophosphoinositol), EC 3.1.4.44
   Sn-Glycero-3-phospho-1-inositol + H2O → Glycerol 3-phosphate + H+ + Myo-Inositol  (cytosol)
   Genes: UgpQ [STM3553]

97. Glycerophosphodiester phosphodiesterase (Glycerophosphoinositol), EC 3.1.4.44
   Sn-Glycero-3-phospho-1-inositol + H2O → Glycerol 3-phosphate + H+ + Myo-Inositol  (periplasm)
   Genes: GlpQ [STM2282]

98. Lysophospholipase L2 (2-acylglycerophosphoethanolamine, n-C12:0)
   2-Acyl-sn-glycero-3-phosphoethanolamine (n-C12:0) + H2O → Dodecanoate (n-C12:0) + Sn-Glycero-3-phosphoethanolamine + H+  (cytosol)
   Genes: PldB [STM3961]

99. 2-acyl-glycerophospho-ethanolamine acyltransferase (n-C12:0)
   2-Acyl-sn-glycero-3-phosphoethanolamine (n-C12:0) + ATP + Dodecanoate (n-C12:0) → AMP + Phosphatidylethanolamine (didodecanoyl, n-C12:0) + Diphosphate  (cytosol)
   Genes: Aas [STM3010]

100. 2-acyl-glycerophospho-glycerol acyltransferase (n-C12:0)
   2-Acyl-sn-glycero-3-phosphoglycerol (n-C12:0) + ATP + Dodecanoate (n-C12:0) → AMP + Phosphatidylglycerol (didodecanoyl, n-C12:0) + Diphosphate  (cytosol)
   Genes: Aas [STM3010]

101. Lysophospholipase L2 (2-acylglycerophosphotidate, n-C12:0), EC 3.1.1.5
   2-dodecanoyl-sn-glycerol 3-phosphate + H2O → Dodecanoate (n-C12:0) + Glycerol 3-phosphate + 2 H+  (cytosol)
   Genes: PldB [STM3961]

102. Lysophospholipase L2 (2-acylglycerophosphotidate, n-C14:0), EC 3.1.1.5
   2-tetradecanoyl-sn-glycerol 3-phosphate + H2O → Glycerol 3-phosphate + 2 H+ + Tetradecanoate (n-C14:0)  (cytosol)
   Genes: PldB [STM3961]

103. 2-acyl-glycerophospho-ethanolamine acyltransferase (n-C14:0)
   2-Acyl-sn-glycero-3-phosphoethanolamine (n-C14:0) + ATP + Tetradecanoate (n-C14:0) → AMP + Phosphatidylethanolamine (ditetradecanoyl, n-C14:0) + Diphosphate  (cytosol)
   Genes: Aas [STM3010]

104. 2-acyl-glycerophospho-glycerol acyltransferase (n-C14:0)
   2-Acyl-sn-glycero-3-phosphoglycerol (n-C14:0) + ATP + Tetradecanoate (n-C14:0) → AMP + Phosphatidylglycerol (ditetradecanoyl, n-C14:0) + Diphosphate  (cytosol)
   Genes: Aas [STM3010]

105. Lysophospholipase L2 (2-acylglycerophosphotidate, n-C14:1), EC 3.1.1.5
   2-tetradec-7-enoyl-sn-glycerol 3-phosphate + H2O → Glycerol 3-phosphate + 2 H+ + Tetradecenoate (n-C14:1)  (cytosol)
   Genes: PldB [STM3961]

106. 2-acyl-glycerophospho-ethanolamine acyltransferase (n-C14:1)
   2-Acyl-sn-glycero-3-phosphoethanolamine (n-C14:1) + ATP + Tetradecenoate (n-C14:1) → AMP + Phosphatidylethanolamine (ditetradec-7-enoyl, n-C14:1) + Diphosphate  (cytosol)
   Genes: Aas [STM3010]

107. 2-acyl-glycerophospho-glycerol acyltransferase (n-C14:1)
   2-Acyl-sn-glycero-3-phosphoglycerol (n-C14:1) + ATP + Tetradecenoate (n-C14:1) → AMP + Phosphatidylglycerol (ditetradec-7-enoyl, n-C14:1) + Diphosphate  (cytosol)
   Genes: Aas [STM3010]

108. Lysophospholipase L2 (2-acylglycerophosphotidate, n-C16:0), EC 3.1.1.5
   2-hexadecanoyl-sn-glycerol 3-phosphate + H2O → Glycerol 3-phosphate + 2 H+ + Hexadecanoate (n-C16:0)  (cytosol)
   Genes: PldB [STM3961]

109. 2-acyl-glycerophospho-ethanolamine acyltransferase (n-C16:0), EC 2.3.1.40
   2-Acyl-sn-glycero-3-phosphoethanolamine (n-C16:0) + ATP + Hexadecanoate (n-C16:0) → AMP + Phosphatidylethanolamine (dihexadecanoyl, n-C16:0) + Diphosphate  (cytosol)
   Genes: Aas [STM3010]

110. 2-acyl-glycerophospho-glycerol acyltransferase (n-C16:0)
   2-Acyl-sn-glycero-3-phosphoglycerol (n-C16:0) + ATP + Hexadecanoate (n-C16:0) → AMP + Phosphatidylglycerol (dihexadecanoyl, n-C16:0) + Diphosphate  (cytosol)
   Genes: Aas [STM3010]

111. Lysophospholipase L2 (2-acylglycerophosphotidate, n-C16:1)
   2-hexadec-9-enoyl-sn-glycerol 3-phosphate + H2O → Glycerol 3-phosphate + 2 H+ + Hexadecenoate (n-C16:1)  (cytosol)
   Genes: PldB [STM3961]

112. 2-acyl-glycerophospho-ethanolamine acyltransferase (n-C16:1)
   2-Acyl-sn-glycero-3-phosphoethanolamine (n-C16:1) + ATP + Hexadecenoate (n-C16:1) → AMP + Phosphatidylethanolamine (dihexadec-9enoyl, n-C16:1) + Diphosphate  (cytosol)
   Genes: Aas [STM3010]

113. 2-acyl-glycerophospho-glycerol acyltransferase (n-C16:1)
   2-Acyl-sn-glycero-3-phosphoglycerol (n-C16:1) + ATP + Hexadecenoate (n-C16:1) → AMP + Phosphatidylglycerol (dihexadec-9-enoyl, n-C16:1) + Diphosphate  (cytosol)
   Genes: Aas [STM3010]

114. Lysophospholipase L2 (2-acylglycerophosphotidate, n-C18:0), EC 3.1.1.5
   2-octadecanoyl-sn-glycerol 3-phosphate + H2O → Glycerol 3-phosphate + 2 H+ + Octadecanoate (n-C18:0)  (cytosol)
   Genes: PldB [STM3961]

115. 2-acyl-glycerophospho-ethanolamine acyltransferase (n-C18:0), EC 2.3.1.40
   2-Acyl-sn-glycero-3-phosphoethanolamine (n-C18:0) + ATP + Octadecanoate (n-C18:0) → AMP + Phosphatidylethanolamine (dioctadecanoyl, n-C18:0) + Diphosphate  (cytosol)
   Genes: Aas [STM3010]

116. 2-acyl-glycerophospho-glycerol acyltransferase (n-C18:0)
   2-Acyl-sn-glycero-3-phosphoglycerol (n-C18:0) + ATP + Octadecanoate (n-C18:0) → AMP + Phosphatidylglycerol (dioctadecanoyl, n-C18:0) + Diphosphate  (cytosol)
   Genes: Aas [STM3010]

117. Lysophospholipase L2 (2-acylglycerophosphotidate, n-C18:1)
   2-octadec-11-enoyl-sn-glycerol 3-phosphate + H2O → Glycerol 3-phosphate + 2 H+ + Octadecenoate (n-C18:1)  (cytosol)
   Genes: PldB [STM3961]

118. 2-acyl-glycerophospho-ethanolamine acyltransferase (n-C18:1)
   2-Acyl-sn-glycero-3-phosphoethanolamine (n-C18:1) + ATP + Octadecenoate (n-C18:1) → AMP + Phosphatidylethanolamine (dioctadec-11-enoyl, n-C18:1) + Diphosphate  (cytosol)
   Genes: Aas [STM3010]

Subsystem: Glycerophospholipid Metabolism